EC 3.1.3.67: phosphatidylinositol-3,4,5-trisphosphate 3-phosphatase (BRENDA) (part 1 of 3)
Reaction: 1-phosphatidyl-1D-myo-inositol 3,4,5-trisphosphate + H2O = 1-phosphatidyl-1D-myo-inositol 4,5-bisphosphate + phosphate
Class: Hydrolases > Acting on ester bonds > Phosphoric-monoester hydrolases
Synonyms: VSP, 1-phosphatidylinositol-3,4,5-trisphosphate 3-phosphohydrolase, PTEN/MMAC1, PTEN, tumor suppressor PREN, PTEN/MMAC, MMAC1/TEP1, phosphatidylinositol-3,4,5-trisphosphate 3-phosphatase, PTEN phosphatase, phosphatase and tensin homolog, phosphatidylinositol 3,4,5-trisphosphate-specific phosphatase, phosphatase and tensin homologue deleted on chromosome 10, PI 3-phosphatase, phosphatase and tensin homologue, voltage-sensing phosphatase, TPIP, SidF, Voltage-sensing phosphoinositide phosphatase
KEGG pathways: Inositol phosphate metabolism
MetaCyc pathways: 3-phosphoinositide degradation; D-myo-inositol (1,3,4)-trisphosphate biosynthesis; phosphatidylinositol biosynthesis I (bacteria)

Kabuyama, Y.; Nakatsu, N.; Homma, Y.; Fukui, Y. Purification and characterization of the phosphatidylinositol-3,4,5-trisphosphate phosphatase in bovine thymus (1996), Eur. J. Biochem., 238, 350-356.
Organisms: Bos taurus
Natural substrates and products: Phosphatidylinositol-3,4,5-trisphosphate + H2O -> ? (the enzyme may play a critical role in the inositolphospholipid 3-kinase signalling)
Substrates and products: the enzyme does not hydrolyze phosphatidylinositol 4,5-bisphosphate; Phosphatidylinositol-3,4,5-trisphosphate + H2O -> Phosphatidyl inositol-4,5-bisphosphate + phosphate
Metals and ions: Ca2+ (in presence of 1 mM Mg2+, slight activation up to 0.01 mM, significant inhibition above 0.1 mM); Mg2+ (divalent cation required, maximal activition at 1 mM, inhibition above 1 mM); Mn2+ (divalent cation required, Mn2+ is less effective than Mg2+. 0.5 mM Mn2+ gives 30% of the maximal activity with 1 mM Mg2+)
Inhibitors (-): Ca2+ (in presence of 1 mM Mg2+, slight activation up to 0.01 mM, significant inhibition above 0.1 mM); Mg2+ (divalent cation required, maximal activition at 1 mM, inhibition above 1 mM); phosphatidylserine (0.2 mM, 75% loss of activity)
Source tissue: thymus
Subunits: monomer (1 * 120000, SDS-PAGE)
Molecular weight: 120000 Da (gel filtration)
pH optimum: 8

Moritake, H.; Horii, Y.; Kuroda, H.; Sugimoto, T. Analysis of PTEN/MMAC1 alteration in neuroblastoma (2001), Cancer Genet. Cytogenet., 125, 151-155.
Organisms: Homo sapiens
Source tissue: neuroblastoma cell (the disruption of the PTEN/MMAC1 gene is not a frequent event in neuroblastoma. This disruption may be responsible for malignant progression in only a limited proportion of cases of neuroblastoma)
Names used: PTEN/MMAC1

Maier, D.; Jones, G.; Li, X.; Schonthal, A.H.; Gratzl, O.; Van Meir, E.G.; Merlo, A. The PTEN lipid phosphatase domain is not required to inhibit invasion of glioma cells (1999), Cancer Res., 59, 5479-5482.
Organisms: Homo sapiens
Natural substrates and products: phosphatase-independent domains of PTEN markedly reduce the invasive potential of glioma cells, defining a structural role for PTEN that regulates cell motility distinct of the PKB/Akt pathway
Source tissue: LN-229 cell (infiltrative glioma cell line); infiltrative glioma cell line U87MG lacks functional PTEN
Variants: C124S (catalytically inactive mutant enzyme)
Names used: tumor suppressor PREN

Zhang, P.; Steinberg, B.M. Overexpression of PTEN/MMAC1 and decreased activation of Akt in human papillomavirus-infected laryngeal papillomas (2000), Cancer Res., 60, 1457-1462.
Organisms: Homo sapiens
Natural substrates and products: phosphatidylinositol-3,4,5-trisphosphate + H2O -> phosphatidylinositol-4,5-bisphosphate + phosphate (PTEN/MMAC is a tumor suppressor that dephosphorylates phosphatidylinositol-3,4,5-trisphosphate, an intermediate in the PI 3-K/Akt signaling pathway)
Substrates and products: phosphatidylinositol-3,4,5-trisphosphate + H2O -> phosphatidylinositol-4,5-bisphosphate + phosphate
Source tissue: papilloma cell (papillomavirus-infected laryngeal papillomas overexpress PTEN/MMAC1)
Names used: PTEN/MMAC1

Han, S.Y.; Kato, H.; Kato, S.; Suzuki, T.; Shibata, H.; Ishii, S.; Shiiba, K.I.; Matsuno, S.; Kanamaru, R.; Ishioka, C. Functional evaluation of PTEN missense mutations using in vitro phosphoinositide phosphatase assay (2000), Cancer Res., 60, 3147-3151.
Organisms: Homo sapiens
Natural substrates and products: phosphatidylinositol-3,4,5-trisphosphate + H2O -> phosphatidylinositol-4,5-bisphosphate + phosphate (lipid phosphatase activity of PTEN is critical for its tumor suppressor function and the enzyme negatively regulates the phosphatidylinositol 3'-kinase-protein kinase B pathway)
Substrates and products: inositol 1,3,4,5-tetrakisphosphate + H2O -> inositol 1,4,5-trisphosphate + phosphate; phosphatidylinositol 3,4,5-trisphosphate + H2O -> phosphatidyl inositol 4,5-bisphosphate + phosphate
Variants: A121P (inactive mutant enzyme); C105F (inactive mutant enzyme); C124R (inactive mutant enzyme); C136Y (inactive mutant enzyme); C71Y (inactive mutant enzyme); D107Y (inactive mutant enzyme); D331G (mutant enzyme with partial activity); F342N (mutant enzyme with partial activity); F347L (mutant enzyme with partial activity); G129E (inactive mutant enzyme); G129R (inactive mutant enzyme); G165R (inactive mutant enzyme); G20E (mutant enzyme with partial activity); G251C (inactive mutant enzyme); H61R (inactive mutant enzyme); H93Y (inactive mutant enzyme); K289E (mutant enzyme with partial activity); L112P (inactive mutant enzyme); L112R (inactive mutant enzyme); L345Q (inactive mutant enzyme); L42R (activity is comparable with or even higher than that of wild-type enzyme); M134L (mutant enzyme with partial activity); R130G (inactive mutant enzyme); R130L (inactive mutant enzyme); R130Q (inactive mutant enzyme); R173C (inactive mutant enzyme); R173H (inactive mutant enzyme); R173P (inactive mutant enzyme); S10N (activity is comparable with or even higher than that of wild-type enzyme); S170N (inactive mutant enzyme); S170R (inactive mutant enzyme); S227F (mutant enzyme with partial activity); T401I (activity is comparable with or even higher than that of wild-type enzyme); V133I (inactive mutant enzyme); V343E (inactive mutant enzyme); V369G (activity is comparable with or even higher than that of wild-type enzyme); Y155C (inactive mutant enzyme); Y16C (inactive mutant enzyme); Y174N (inactive mutant enzyme); Y27S (inactive mutant enzyme); Y68H (inactive mutant enzyme)
Cloning: expression in Escherichia coli
Purification: recombinant enzyme
Names used: PTEN

Haas-Kogan, D.; Shalev, N.; Wong, M.; Mills, G.; Yount, G.; Stokoe, D. Protein kinase B (PKB/Akt) activity is elevated in glioblastoma cells due to mutation of the tumor suppressor PTEN/MMAC (1998), Curr. Biol., 8, 1195-1198.
Organisms: Homo sapiens
Natural substrates and products: the enzyme plays a role in regulating the activity of the phosphatidylinositol 3-kinase pathway in malignant cells
Source tissue: astrocyte (primary astrocyte, expression of wild-type enzyme); glioblastoma cell (expression of mutant forms of PTEN)
Names used: PTEN/MMAC

Hlobilkova, A.; Guldberg, P.; Thullberg, M.; Zeuthen, J.; Lukas, J.; Bartek, J. Cell cycle arrest by the PTEN tumor suppressor is target cell specific and may require protein phosphatase activity (2000), Exp. Cell Res., 256, 571-577.
Organisms: Homo sapiens
Natural substrates and products: protein phosphatase activity may contribute to the cell cycle inhibitory and thereby tumor suppresive function of PTEN
Source tissue: breast cancer cell line
Variants: G129E (mutant enzyme is selectively deficient in the lipid phosphatase activity but still blocks the cell cycle of MCF-7 cells); H123Y (mutant enzyme lacking phosphatase activity is ineffective in blocking the cell cycle of MCF-7 cells); H129R (mutant enzyme lacking phosphatase activity is ineffective in blocking the cell cycle of MCF-7 cells)

Goberdhan, D.C.I.; Wilson, C. PTEN: Tumour suppressor, multifunctional growth regulator and more (2003), Hum. Mol. Genet., 12, R239-R248.
Organisms: Homo sapiens
Natural substrates and products: germline PTEN mutations are associated with several dominant growth disorders. The growth regulatory function is primarily mediated via its lipid phosphatase activity, which specifically reduces the cellular levels of phosphatidylinositol 3,4,5-trisphosphate. This activity antagonizes the effects of activated phosphatidylinositol 3-kinase in the nutritionally controlled insulin receptor pathway, thereby reducing protein synthesis and restraining cell and organismal growth, while also regulating other biological processes, such as fertility and ageing. PTEN also plays a role as specialized cytoskeletal regulator, which, for example, is involved in directional movement of some migratory cells and may be important in metastasis
Source tissue: the enzyme is mutated in a wide range of human cancers

Maehama, T.; Dixon, J.E. The tumor suppressor, PTEN/MMAC1, dephosphorylates the lipid second messenger, phosphatidylinositol 3,4,5-trisphosphate (1998), J. Biol. Chem., 273, 13375-13378.
Organisms: Homo sapiens
Natural substrates and products: Phosphatidylinositol-3,4,5-trisphosphate + H2O -> Phosphatidyl inositol-4,5-bisphosphate + phosphate (it is possible that the enzyme acts in vivo as a phosphoinositide 3-phosphatase by regulating phosphatidylinositol-3,4,5-trisphosphate levels)
Substrates and products: 4-nitrophenyl phosphate + H2O -> 4-nitrophenol + phosphate; inositol 1,3,4,5-tetrakisphosphate + H2O -> inositol 1,4,5-trisphosphate + phosphate; phosphatidylinositol 3-phosphate + H2O -> phosphatidylinositol + phosphate (at 20% of the activity with phosphatidylinositol-3,4,5-trisphosphate); Phosphatidylinositol-3,4,5-trisphosphate + H2O -> Phosphatidyl inositol-4,5-bisphosphate + phosphate; phosphatidylinostitol 3,4-bisphosphate + H2O -> phosphatidylinositol 4-phosphate + phosphate (at 20% of the activity with phosphatidylinositol-3,4,5-trisphosphate)
KM: 0.0989 mM for Inositol 1,3,4,5-tetrakisphosphate; 25.6 mM for 4-nitrophenyl phosphate
Source tissue: 293 cell
Variants: C124S (complete loss of activity towards inositol 1,3,4,5-tetrakisphosphate)
Cloning: expression in Escherichia coli
Names used: PTEN/MMAC1

Vazquez, F.; Ramaswamy, S.; Nakamura, N.; Sellers, W.R. Phosphorylation of the PTEN tail regulates protein stability and function (2000), Mol. Cell. Biol., 20, 5010-5018.
Organisms: Homo sapiens
Natural substrates and products: phosphatidylinositol 3,4,5-trisphosphate + H2O -> phosphatidyl inositol 4,5-bisphosphate + phosphate (tumor suppressor function. Dephosphorylation of the second-messenger phosphatidylinositol 3,4,5-trisphosphate and phosphatidylinositol 3,4-diphosphate and, by doing so, to antagonize the phosphoinositide 3-kinase pathway); phosphatidylinositol-3,4-bisphosphate + H2O -> phosphatidylinositol 4-phosphate + phosphate (tumor suppressor function. Dephosphorylation of the second-messenger phosphatidylinositol 3,4,5-trisphosphate and phosphatidylinositol 3,4-diphosphate and, by doing so, to antagonize the phosphoinositide 3-kinase pathway)
Substrates and products: phosphatidylinositol 3,4-bisphosphate + H2O -> phosphatidylinositol 4-phosphate + phosphate (tumor suppressor function. Dephosphorylation of the second-messenger phosphatidylinositol 3,4,5-trisphosphate and phosphatidylinositol 3,4-diphosphate and, by doing so, to antagonize the phosphoinositide 3-kinase pathway)
Post-translational modification: phosphoprotein (the 50-amino-acid C-terminal domain, the tail, is necessary for maintaining protein stability and it also acts to inhibit PTEN function. The tail-dependent regulation of stability and activity is linked to the phosphorylation of three residues, S380, T382, and T383 within the tail. Therefor, the tail is likely to mediate the regulation of PTEN function through phosphorylation)
Stability: the 50-amino-acid C-terminal domain, the tail, is necessary for maintaining protein stability
Names used: PTEN

Paramio, J.M.; Navarro, M.; Segrelles, C.; Gomez-Casero, E.; Jorcano, J.L. PTEN tumour suppressor is linked to the cell cycle control through the retinoblastoma protein (1999), Oncogene, 18, 7462-7468.
Organisms: Homo sapiens
Natural substrates and products: PTEN tumour suppressor is linked to the cell cycle control through the retinoblastoma protein
Substrates and products: Phosphatidylinositol-3,4,5-trisphosphate + H2O -> Phosphatidyl inositol-4,5-bisphosphate + phosphate
Cloning: cDNA is subcloned into bicistronic pIRES vector, which also codes for GFP expression and transiently transfected into the following cell lines: HaCaT, MCA3D, NIH 3T3, 3T3 Ki ras and 3T3 v-src

Georgescu, M.M.; Kirsch, K.H.; Akagi, T.; Shishido, T.; Hanafusa, H. The tumor-suppressor activity of PTEN is regulated by its carboxyl-terminal region (1999), Proc. Natl. Acad. Sci. USA, 96, 10182-10187.
Organisms: Homo sapiens
Natural substrates and products: PTEN is a tumor suppressor inactivated in a variety of cancers such as glioblastoma and endometrial and prostate carcinoma. It acts as a phosphatidylinositol 3,4,5-triphosphate phosphatase antagonizing the activity of the phosphatidylinositol 3-OH kinase. The C-terminal region of PTEN contains secondary structure elements that are essential for the tumor-suppressor function of the protein

Ramaswamy, S.; Nakamura, N.; Vazquez, F.; Batt, D.B.; Perera, S.; Roberts, T.M.; Sellers, W.R. Regulation of G1 progression by the PTEN tumor suppressor protein is linked to inhibition of the phosphatidylinositol 3-kinase/Akt pathway (1999), Proc. Natl. Acad. Sci. USA, 96, 2110-2115.
Organisms: Homo sapiens
Natural substrates and products: PTEN might regulate cell-cycle progression by blocking activation of downstream targets of phosphatidylinositol 3-kinase such as the protooncogene Akt. PTEN is capable of inhibiting wild-type Akt kinase activity in cells
Variants: C124S (catalytically inert mutant enzyme); D92A (catalytically inert mutant enzyme, retains partial ability to induce cells to accumulate in G1); G129E (mutant enzyme associated with Cowdens disease has protein phosphatase activity yet is defective in dephosphorylating inositol 1,3,4,5-tetrakisphosphate in vitro and fails to arrest cells in G1); G129R (the enzyme fails to induce a G1 block); PTEN1-274 (when produced as glutathione S-transferase fusion protein, the protein is defective in catalyzing the release of phosphate from either a phosphate-labeled poly(Glu4-Tyr1) substrate or inositol 1,3,4,5-tetrakisphosphate); PTEN1-336 (when produced as glutathione S-transferase fusion protein, the protein is defective in catalyzing the release of phosphate from either a phosphate-labeled poly(Glu4-Tyr1) substrate or inositol 1,3,4,5-tetrakisphosphate); PTENDELTA274-342 (when produced as glutathione S-transferase fusion protein, the protein is defective in catalyzing the release of phosphate from either a phosphate-labeled poly(Glu4-Tyr1) substrate or inositol 1,3,4,5-tetrakisphosphate)

Sun, H.; Lesche, R.; Li, D.M.; Liliental, J.; Zhang, H.; Gao, J.; Gavrilova, N.; Mueller, B.; Liu, X.; Wu, H. PTEN modulates cell cycle progression and cell survival by regulating phosphatidylinositol 3,4,5-trisphosphate and Akt/protein kinase B signaling pathway (1999), Proc. Natl. Acad. Sci. USA, 96, 6199-6204.
Organisms: Mus musculus
Natural substrates and products: Phosphatidylinositol-3,4,5-trisphosphate + H2O -> Phosphatidyl inositol-4,5-bisphosphate + phosphate (PTEN regulates the phosphatidylinositol-3,4,5-trisphosphate and Akt signaling pathway and consequently modulates two critical cellular processes: cell cycle progression and cell survival)
Source tissue: fibroblast (embryonic fibroblast)

Vinciguerra, M.; Foti, M. PTEN and SHIP2 phosphoinositide phosphatases as negative regulators of insulin signalling (2006), Arch. Physiol. Biochem., 112, 89-104.
Organisms: Homo sapiens, Mus musculus
Substrates and products: 1-phosphatidyl-1D-myo-inositol 3,4,5-trisphosphate + H2O -> 1-phosphatidyl-1D-myo-inositol 4,5-bisphosphate + phosphate [Mus musculus, Homo sapiens]; phosphatidylinositol 3,4-bisphosphate + H2O -> phosphatidylinositol 4-phosphate + phosphate [Mus musculus, Homo sapiens]
Source tissue: adipocyte [Mus musculus]; breast cancer cell line [Homo sapiens]
Variants: adipose tissue-specific depletion of PTEN in mice results in improved glucose tolerance and insulin sensitivity rendering mice resistant to streptozotocin-induced diabetes. Increased recruitment of Glut4 transporters at the plasma membrane of adipocytes,whereas the contrary is observed in muscle of the same animals. Decreased expression of resistin is shown [Mus musculus]; deletion of one PTEN allele in insulin receptor substrate 2 (IRS2) in mice is able to restore pancreatic beta-cell function, peripheral insulin sensitivity, glucose tolerance and significantly increases life span of the animals, indicating that PTEN controls insulin sensitivity in peripheral tissues and pancreatic beta-cell growth and function [Mus musculus]; liver-specific deletion of PTEN in mice results in enhanced insulin sensitivity, hypoinsulinemia, hypoleptinemia and overall improved glucose tolerance. Adult mice lacking PTEN in liver also develop hepatomegaly syndromes, steatohepatitis and hepatocellular carcinomas [Mus musculus]; muscle-specific depletion of PTEN in mice results in improved glucose metabolism in animals with diabetes and insulin resistance. Elevated fasting glucose levels are prevented and insulin sensitivity and glucose tolerance in high-fat fed animals are improved. Insulin stimulated Akt-activation is enhanced. PTEN depletion in muscle is not associated with increased tumorigenesis [Mus musculus]; overexpresion of catalytically inactive or dominant-negative PTEN mutants in 3T1-L1 adipocytes show that it is the lipid phosphatase activity of PTEN which is required to downregulate Akt/PKB signaling and glucose uptake in response to insulin [Mus musculus]; PTEN downregulation in 3T1-L1 adipocytes by small interfering RNAs enhances Akt/PKB activation and glucose uptake in response to insulin [Mus musculus]; PTEN null mutations in mice are lethal at embryonic stages and even a 50% reduction in PTEN expression leads to increased tumorigenesis [Mus musculus]; PTEN overexpression in 3T1-L1 adipocytes causes inhibition of insulin-induced PtdIns(3,4)P2 and PtdIns(3,4,5)P3 production, Akt/PKB activation, GLUT4 translocation to the cell membrane and glucose uptake [Mus musculus]; PTEN overexpression in MCF-7 breast cancer cell line prevents ERK1/2 phosphorylation in response to insulin. Inhibition of ERK1/2 activation is not only caused by a reduction in PtdIns(3,4,5)P3 level but also by a decreased association of Shc with Grb2/Sos complex and Ras activation [Homo sapiens]
Cloning: overexpressed in 3T3L1 adipocytes [Mus musculus]; overexpressed in MCF-7 breast cancer cell line [Homo sapiens]
Application: medicine (PTEN plays an important role in insulin-dependent signaling pathways controlling glucose and lipid metabolsim in vivo. A fine tuning of PTEN expression/activation in target organs is likely to be beneficial to correct metabolic dysfunctions in pathological conditions such as insulin resistance diabetes melitus and obesity) [Mus musculus]
Names used: PTEN [Mus musculus, Homo sapiens]

Hoshino, Y.; Nishimura, K.; Sumpio, B.E. Phosphatase PTEN is inactivated in bovine aortic endothelial cells exposed to cyclic strain (2007), J. Cell. Biochem., 100, 515-526.
Organisms: Bos taurus
Inhibitors (-): PTEN is inhibited by cyclic strain: cyclic strain increases phosphatidylinositol 3,4,5-trisphosphate immunofluorescence and peaks at 60 min after cyclic strain stimulation by 1.93fold in endothelial cells
Specific activity: PTEN is inactivated in bovine aortic endothelial cells exposed to cyclic strain. Inhibition of PTEN activity has no effect on cyclic strain-mediated cell proliferation but inhibits cyclic strain mediated suppression of apoptosis
Source tissue: endothelial cell (aortic endothelial cells, no change in PTEN protein expression in endothelial cells exposed to up to 24 h of cyclic strain)
Post-translational modification: phosphoprotein (exposure of bovine aortic endothelial cells to cyclic strain results in a time-dependent PTEN phosphorylation. Maximal phosphorylation occurres at 10 min after the cyclic strain stimulation by 2.21fold relative to static condition)
Variants: 380-385A (in endothelial cells transfected with 380-385A (mutation on the PTEN phosphorylation site) phosphatidylinositol 3,4,5-trisphosphate immunofluorescence intensity is than in wildtype or G129R transfected cells. Phosphatidylinositol 3,4,5-trisphosphate intensity in endothelial cells transfected with 380385A is weak but gradually increases to a maximum at 240 min after cyclic strain stimulation by 1.48fold relative to static condition); G129R (in endothelial cells transfected with G129R, that lacks both protein and lipid phosphatase activities, phosphatidylinositol 3,4,5-trisphosphate immunofluorescence intensity is higher than transfection with wildtype PTEN. phosphatidylinositol 3,4,5-trisphosphate immunofluorescence in endothelial cells transfected with G129R rapidly increases and is maximum at 60 min after cyclic strain stimulation by 2.14fold relative to static condition)
Names used: MMAC1/TEP1; PTEN

Wang, Y.; Cheng, A.; Mattson, M.P. The PTEN phosphatase is essential for long-term depression of hippocampal synapses (2006), Neuromolecular Med., 8, 329-336.
Organisms: Mus musculus
Variants: CA1 synapses in hippocampal slices from PTEN-deficient mice exhibit activity-induced long-term potentiation of synaptic transmission but are resistant to long-term depression. PTEN reduces phosphatidylinositol-3-kinase activity and pharmacological inhibition of phosphatidylinositol-3-kinase restores long-term depression of synaptic transmission in PTEN-deficient mice, suggesting that inhibition of phosphatidylinositol-3-kinase is necessary for induction of long term depression
Application: medicine (results demonstrate an important role of PTEN in long term depression and suggest that alterations in PTEN can have an impact on learning and memory process)
Names used: PTEN

Gajewski, J.E.; Bird, M.J.; Crowhurst, M.O.; Sio-Seng Lio, D.; Liu, J.; Wettenhall, R.E.; Zhu, H.J.; Cheng, H.C. Expression, generation, and purification of unphosphorylated and phospho-Ser-380/Thr-382/Thr-383 form of recombinant PTEN phosphatase (2007), Protein Expr. Purif., 55, 334-342.
Organisms: Rattus norvegicus
Protein: Pten (O54857)
Substrates and products: phosphatidylinositol 3,4,5-trisphosphate + H2O -> phosphatidyl inositol 4,5-bisphosphate + phosphate; phosphatidylinositol-3,4-bisphosphate + H2O -> phosphatidylinositol-4-monophosphate + phosphate
Specific activity: 6.7 µmol/min/mg
Source tissue: myeloma cell (amplified by PCR from)
Post-translational modification: phosphoprotein (recombinant PTEN is phosphorylated in the infected insect cells at Ser-380, Thr-382, and Thr-383 at the C-terminal tail)
Molecular weight: 50000 Da (50-53 kDa, SDS-PAGE)
pH optimum: 8 (assay at)
Temperature optimum: 37 °C (assay at)
Cloning: PTEN is ligated into the pBacPAK9 baculovirus transfer vector. Sf9 cells are infected with the recombinant PTEN baculovirus
Purification: recombinant PTEN is purified to near homogeneity using four sequential column chromatographic steps: a diethylaminoethyl (DEAE) Sepharose anion exchange column, a bio-gel hydroxyapatite HT (HAP) column, a Mono-S cation exchange column, and a Mono-Q anion exchange column; treatment with alkaline phosphatase fully dephosphorylates the phosphorylation sites. Unphosphorylated PTEN and alkaline phosphatase can be separated by ion exchange column chromatography
Application: analysis (availability of the phosphorylated and unphosphorylated forms of recombinant PTEN permits future investigations into the three-dimensional structures of the phosphorylated and unphosphorylated forms of PTEN, and the role of phosphorylation in regulating PTEN activity, phospholipid- and protein-binding affinities)
Names used: PTEN

Rankin, S.L.; Guy, C.S.; Mearow, K.M. PTEN downregulates p75NTR expression by decreasing DNA-binding activity of Sp1 (2009), Biochem. Biophys. Res. Commun., 379, 721-725.
Organisms: Rattus norvegicus
Natural substrates and products: PTEN directly downregulates neurotophin receptor (p75NTR) expression by decreasing DNA-binding activity of transcription factor Sp1; PTEN is a dual specificity phosphatase capable of dephosphorylating both lipid and protein substrates
Inhibitors (-): Laminin (laminin medium induces PTEN upregulation decreases transcription factor Sp1-binding activity)
Localisation: nucleus
Source tissue: PC-12 cell (pheochromocytoma cells)
Variants: C124S (PTEN mutant is devoid of phosphatase activity and fails to modulate p75NTR expression, indicating that phosphatase activity is required for PTEN regulation of neurotophin receptor p75NTR); G129E (PTEN mutant which is lipid phosphatase dead but which retains protein phosphatase activity, significantly reduces the expression of p75NTR, suggesting that it is the protein phosphatase activity of PTEN that is able to regulate neurotophin receptor p75NTR expression)
Cloning: GFP-tagged wild-type, C124S and G129E mutant PTEN are constructed
Names used: phosphatidylinositol-3,4,5-trisphosphate 3-phosphatase; PTEN

Redfern, R.E.; Redfern, D.; Furgason, M.L.; Munson, M.; Ross, A.H.; Gericke, A. PTEN phosphatase selectively binds phosphoinositides and undergoes structural changes (2008), Biochemistry, 47, 2162-2171.
Organisms: Homo sapiens
Natural substrates and products: N-terminal domain of PTEN binds anionic lipids via nonspecific electrostatic interactions; PTEN (phosphatase and tensin homologue deleted on chromosome 10) is a tumor suppressor that is mutated or deleted in a variety of human tumors, and even loss of only one PTEN gene profoundly affects carcinogenesis; PTEN binds synergistically phosphatidylinositol 4,5-biphosphate and phosphatidylserine; PTEN encodes a phosphatidylinositol phosphate phosphatase specific for the 3-position of the inositol ring, it influences many biological processes in both developing and adult organisms; phosphatidylinositol 3,4,5-triphosphate + H2O -> phosphatidylinositol 4,5-bisphosphate + phosphate
Activators (+): phosphatidylinositol 4,5-biphosphate (Enhances PTEN phosphatase activity by inducing conformational change by binding to the PTEN N-terminal domain. Binding constants are in accord with enzyme kinetic measurements showing that phosphatidylinositol 4,5-bisphosphate enhances phosphatidylinositol 3,4,5-triphosphate hydrolysis more effectively than phosphatidylserine, and the binding constant of phosphatidylinositol 4,5-biphosphate of 8.14 microM is in general agreement with the phosphatidylinositol 4,5-bisphosphate concentration requires to activate the PTEN phosphatase. The magnitude of this binding constant indicates that PTEN-phosphatidylinositol 4,5-bisphosphate interactions are physiologically relevant since the effective cellular concentration of phosphatidylinositol 4,5-bisphosphate is thought to be 10 microM, and local phosphatidylinositol 4,5-bisphosphate concentrations are likely to reach even higher levels. Increasing the phosphatidylserine concentration to 25 mol results in stronger binding, but even for these higher surface charge densities, binding constant is still lower than the corresponding values for the phosphatidylcholine/phosphatidylinositol 4,5-bisphosphate vesicle system.)
Variants: DELTA1-15 (phosphatidylinositol 4,5-biphosphate has no effect on binding of PTEN16-403); K13E (the binding of the PTEN mutant K13E, which is a tumor-derived mutation that renders PTEN inactive, is not affected by phosphatidylinositol 4,5-biphosphate)
Cloning: The cDNA encoding full-length 1-403 PTEN is cloned into the NdeI and XhoI sites of the pET30b vector, thereby introducing a poly-His tag at the C-terminus. Point mutations are introduced with the Quick-Change site-directed mutagenesis kit. Deletion mutant 16-403 is prepared by PCR with the Phusion DNA polymerase. PTEN proteins are expressed in Escherichia coli BL21 (DE3) cells.
Purification: Poly-His tag proteins are purified with a HisTrap HP kit using buffers with 10 mM mercaptoethanol, enzymes are further purified with a gel filtration column in 100 mM NaCl, 10 mM Tris, pH 7.4, and 1 mM dithiothreitol. Final purification is done with a anion exchange column in 10 mM Tris, pH 7.4 with a linear gradient from 50-600 mM NaCl.
Names used: PTEN; PTEN phosphatase

Semba, S.; Satake, S.; Matsushita, M.; Yokozaki, H. Phosphatase activity of nuclear PTEN is required for CDX2-mediated intestinal differentiation of gastric carcinoma (2009), Cancer Lett., 274, 143-150.
Organisms: Homo sapiens
Natural substrates and products: nuclear PTEN is not the same as cytoplasmic PTEN, nuclear PTEN has diverse roles particularly in chromosome stability, DNA repair, cell cycle arrest and cellular stability; PTEN tumor suppressor negatively regulates the phosphatidylinositol 3-kinase-AKT pathway; phosphatidylinositol 3,4,5-trisphosphate + H2O -> phosphatidyl inositol 4,5-bisphosphate + phosphate (dephosphorylating)
Localisation: cytoplasm; nucleus
Source tissue: gastric cancer cell (tissue from patients with sporadic gastric carcinoma); TMK-1 cell (gastric cancer cell, PTEN negative and phospho-Akt-positive)
Post-translational modification: ubiquitination (mono-ubiquitination-mediated PTEN stabilization is essential for its tumor suppression activity)
Variants: G129E (transduction of recombinant PTEN in to TMK-1 cells promotes nuclear localization with increased mRNA levels of CDX2 and intestinal claudins, whereas the G129 dead phosphatase mutant has no effect)
Cloning: Wild type and mutant cDNA is subcloned in the vector pcDNA3.1 to generate expression vectors, transduction of recombinant PTEN and PTEN mutant into TMK-1 cells. Recombinant PTEN effectively downregulates phospho-Akt levels as well as the LY294002 phosphatidylinositol 3-kinase inhibitor
Application: diagnostics (putative biomarker, nuclear localization of PTEN is important for intestinal differentiation of gastric carcinomas, the loss of cytoplasmatic PTEN expression is correlated with poor gastric carcinoma prognosis)
Names used: PTEN

Dey, N.; Crosswell, H.E.; De, P.; Parsons, R.; Peng, Q.; Su, J.D.; Durden, D.L. The protein phosphatase activity of PTEN regulates SRC family kinases and controls glioma migration (2008), Cancer Res., 68, 1862-1871.
Organisms: Mus musculus
Protein: mice heterozygous for PTEN (+/-) on the C57BL6 genetic background
Natural substrates and products: D-myo-phosphatidylinositol 3,4,5-trisphosphate + H2O -> D-myo-phosphatidylinositol 4,5-bisphosphate + phosphate; most of the tumor suppressor function of PTEN has been attributed to its ability to dephosphorylate the second messenger, phosphatidylinositol 3,4,5-triphosphate, resulting in the biological control of the phosphatidylinositol 3-kinase/protein kinase B pathway; PTEN controls FYN kinase activity through its protein phosphatase function in glioma cells; PTEN controls vitronectin-mediated migration through its protein phosphatase activity in glioma cells; the protein phosphatase activity of PTEN regulates src family kinases and controls glioma migration
Source tissue: astrocyte cell line (cultures are established from wildtype, PTEN heterozygous (+/-) mice and PTEN and Fyn kinase double heterozygous (+/-) mice)
Variants: G129E (protein phosphatase-active, lipid phosphatase inactive mutant, expression of G129E mutant of PTEN in U-87MG cells has no effect on the phosphorylation status of protein kinase B, the mutant displays 7% of wildtype lipid phosphatidylinositol 3,4,5-trisphosphate-phosphatase activitiy and 65% wild type protein phosphatase activitiy in glioma cells); R130M (kinase dead mutant, expression of R130M mutant of PTEN in U-87MG cells has no effect on the phosphorylation status of protein kinase B, the mutant displays 5% of wildtype lipid phosphatidylinositol 3,4,5-trisphosphate-phosphatase activitiy and 12% of wild-type protein phosphatase activitiy in glioma cells)
Temperature optimum: 37 °C (assay at)
Cloning: glioma cell lines U-87MG and U-373MG are stably transfected with wildtype PTEN or catalytically altered mutants of PTEN
Names used: PTEN